ilomastat
Mus musculus, Comparative Toxicogenomics Database, MeSH C119203

Effects on cell and tissue processes:
- ilomastat inhibits the reaction [Apigenin results in increased cell migration], in Colon, Epithelial Cells (PMID 15231453)
- ilomastat inhibits the reaction [Hesperidin results in increased cell migration], in Colon, Epithelial Cells (PMID 15231453)
- ilomastat inhibits the reaction [naringin results in increased cell migration], in Colon, Epithelial Cells (PMID 15231453)
